ITGB3 (integrin, beta 3 (platelet glycoprotein IIIa, antigen CD61))
Signalling relations curated in SPIKE. Organism: Homo sapiens.

Member of: Integrins, beta (family)
Interacts with: MAPK8IP1 [PMID 12606711]; PHAF1 [PMID 12606711]; TLN1 [PMID 12535520, 16546176]; GULP1 [PMID 12606711]; EPS8 [PMID 12606711]; PTPN1 (IP) [PMID 16115959]; RABGAP1 [PMID 12606711]; ITGA2B (Y2H) [PMID 14681217, 17145710]; TNS2 [PMID 12606711]; RGS12 [PMID 12606711]; ITGB3 [PMID 11606749]; ITGB3 [PMID 11606749]; ITGAV (Y2H) [PMID 11546839, 17145710]; ANKS1B [PMID 12606711]